Analysis of the protein-protein interaction (PPI) network and identification of hub genes
Machine learning and WGCNA reveal the PVT1/miR-143–3p/CDK1 ceRNA axis as a key regulator in NSCLC. Arash Safarzadeh, et al. Biochem Biophys Rep. 2025 Dec;44(NA). PMC12514524, F5

Analysis of the protein-protein interaction (PPI) network and identification of hub genes. (A) Visualization of the PPI network. Node color intensity, ranging from white to red, reflects increasing betweenness centrality, while node size corresponds to the degree of connectivity. (B) The highest-scoring PPI module extracted from the network. (C) Top 10 hub genes identified based on multiple centrality algorithms, including MCC, DC, BC, CC, SC, and RC. (D) Gene Ontology (GO) and KEGG pathway enrichment analysis of the hub genes represented as a functional interaction network

Possible Homo sapiens genes, matched automatically to the figure's text: DONSON, EME1, PRC1, POLE2, TPX2, TIMELESS, TK1, GINS2, DBF4, MCM2, MCM4, ESPL1, TOP2A, MELK, FANCE, TRIP13, RRM2, TYMS, ZWINT, BORA, ECT2, CENPM, AURKA, CKS1B, BUB1B, FEN1, MAD2L1, CCNB2, MCC, CDK1, KIF2C, CENPF, UBE2C
